Regulon: NiaR regulon
Species: Blautia hansenii DSM 20583
Database: RegPrecise 3
Biological process: NAD biosynthesis
Effector: Niacin
Regulator family: NiaR
Regulator locus tag: BLAHAN_02634
Regulog: NiaR - Clostridia-3
Regulator type: Transcription factor
Regulation mode: repressor
Size: 2 genes in 1 operons
Method: comparative genomics reconstruction; positions are relative to the first gene's start codon

Regulated operons:
- nadA-nadB. Site: AACAACTGTCTTGTCACTTGTA at -256 (score 6.2). Genes: nadA (BLAHAN_02639): Quinolinate synthetase (EC 4.1.99.-); nadB (BLAHAN_02638): L-aspartate oxidase (EC 1.4.3.16).
